EC 1.17.4.1: ribonucleoside-diphosphate reductase (BRENDA) (part 9 of 10)
Reaction: 2'-deoxyribonucleoside 5'-diphosphate + thioredoxin disulfide + H2O = ribonucleoside 5'-diphosphate + thioredoxin

Protein in Lactobacillus leichmannii: studied in [Holmgren 2010]
Natural substrates and products in Lactobacillus leichmannii: class Ia and Ib RNRs convert nucleoside diphosphates into 2'-deoxynucleoside diphosphates using glutaredoxin or thioredoxin as cofactor. Class II RNRs catalyze the same reaction but also convert nucleoside triphosphates to the correspondent 2'deoxy products, EC 1.17.4.2, overview [Holmgren 2010]; nucleoside 5'-diphosphate + glutaredoxin -> 2'-deoxynucleoside 5'-diphosphate + glutaredoxin disulfide + H2O (class I RNRs) [Holmgren 2010]; nucleoside 5'-diphosphate + NrdH-redoxin -> 2'-deoxynucleoside 5'-diphosphate + NrdH-redoxin disulfide + H2O (only class Ib RNRs) [Holmgren 2010]; nucleoside 5'-diphosphate + thioredoxin -> 2'-deoxynucleoside 5'-diphosphate + thioredoxin disulfide + H2O (class I and class II RNRs) [Holmgren 2010]
Substrates and products in Lactobacillus leichmannii: the class I RNR active-site disulfide bridge between Cys225 and Cys462 must be reduced for a complete turnover. The electron required for this reduction is provided by a redox network, which involves a cysteine pair at the C-terminus of the R1 subunit, the thioredoxin or glutaredoxin system, and NADPH. For in vitro experiments, the disulfide bridge can be reduced by small thiol compounds such as DTT [Holmgren 2010]
Cofactors in Lactobacillus leichmannii: Cobalamin (class II enzymes) [Holmgren 2010]; diferric(III)-tyrosyl radical cofactor (class I enzymes) [Holmgren 2010]; glutaredoxin (class Ia and Ib RNRs) [Holmgren 2010]; cofactor specificity and binding, role in reaction, overview [Holmgren 2010]; NrdH-redoxin (class Ib RNRs) [Holmgren 2010]; thioredoxin (class Ia and Ib RNRs and class II RNRs) [Holmgren 2010]
Metals and ions in Lactobacillus leichmannii: Co2+ (class II enzymes contain cobalamin as cofactor) [Holmgren 2010]; Fe3+ (class I enzymes contain diferric(III)-tyrosyl radical cofactor) [Holmgren 2010]
Inhibitors (-) in Lactobacillus leichmannii: caracemide [Holmgren 2010]; chlorambucil [Holmgren 2010]; cisplatin [Holmgren 2010]; Co2+ (RNR activity chelates with copper leading to inactivation) [Holmgren 2010]
Function in Lactobacillus leichmannii: the reaction of class I RNRs involves tyrosyl or cysteinyl radicals and requires aerobic conditions, while for class II RNRs the reaction involves deoxyadenosyl or cysteinyl radicals and is independent of oxygen [Holmgren 2010]
Subunits in Lactobacillus leichmannii: monomer or dimer (alpha or alpha2, class II RNRs) [Holmgren 2010]; structure comparisons of classI-III RNRs, model for the subunit organization of RNRs, overview [Holmgren 2010]; tetramer (alpha2beta2, class I RNRs) [Holmgren 2010]
Names used in Lactobacillus leichmannii: class Ia RNR [Holmgren 2010]; class Ib RNR [Holmgren 2010]; class II RNR (cf. EC 1.17.4.2) [Holmgren 2010]

Protein in Corynebacterium ammoniagenes: nrdE (O69273) (class Ib reductase) [Fieschi 1998]; strain ATCC 6872, gene nrdF [Ogata 2009]
Natural substrates and products in Corynebacterium ammoniagenes: ribonucleotide reduction is the unique step in DNA-precursor biosynthesis and involves radical-dependent redox chemistry and diverse metallo-cofactors, overview. The Mn-RNR from the Gram-positive bacterium Corynebacterium ammoniagenes, strain ATCC 6872, belongs a distinct RNR class IV enzyme [Ogata 2009]
Substrates and products in Corynebacterium ammoniagenes: ribonucleoside diphosphate + reduced thioredoxin => 2'-deoxyribonucleoside diphosphate + oxidized thioredoxin + H2O (NrdH-redoxin obtained from an overproducing strain, no activity with E. coli thioredoxin) [Fieschi 1998]
Metals and ions in Corynebacterium ammoniagenes: Mn2+ (EPR-silent Mn bound to the polypeptide chain, approx. 0.5 mol manganese ions/mol of R2F polypeptide) [Fieschi 1998]; Mn2+ (R2F is a mangagnese-containing enzyme) [Ogata 2009]; R2F does not contain the metals Fe, Co, Ni and Cu [Ogata 2009]
Activators (+) in Corynebacterium ammoniagenes: ATP (stimulation of CDP reduction) [Fieschi 1998]; dATP (stimulation of CDP reduction) [Fieschi 1998]; dTTP (stimulation of CDP reduction) [Fieschi 1998]
Inhibitors (-) in Corynebacterium ammoniagenes: Hydroxyurea (2 mM, approx. 80% inactivation) [Fieschi 1998]
Specific activity in Corynebacterium ammoniagenes: 0.034 µmol/min/mg [Fieschi 1998]
Subunits in Corynebacterium ammoniagenes: trimer (alpha,beta2, 1 * 81200 + 2 * 37900, deduced from nucleotide sequence) [Fieschi 1998]
Molecular weight in Corynebacterium ammoniagenes: 37900 Da (alpha,beta2, 1 * 81200 + 2 * 37900, deduced from nucleotide sequence) [Fieschi 1998]; 81200 Da (alpha,beta2, 1 * 81200 + 2 * 37900, deduced from nucleotide sequence) [Fieschi 1998]; 160000 Da (gel filtration) [Fieschi 1998]
Crystal structure in Corynebacterium ammoniagenes: R2F, sitting drop vapour diffusion method, at 4°C, mixing 0.001 ml of RNR solution, containing mM KCl, 50 mM TrisHCl, 2 mM DTT, 15% glycerol, pH 7.5, with 0.001 ml of reservoir buffer solution containing 0.1 M sodium citrate, 27.5% PEG 4000, 0.05 M ammonium acetate, pH 6.0, and 0.1 M ammonium acetate pH 7.0 with 0.05 MTris-HCl, pH 7.5, X-ray diffraction structure determination and analysis at 1.36 A resolution [Ogata 2009]
Cloning in Corynebacterium ammoniagenes: expression R1E and R2F subunits in Escherichia coli [Fieschi 1998]; recombinant expression of R2F using expression vector pOCA2 [Ogata 2009]
Purification in Corynebacterium ammoniagenes: low-salt precipitation, DEAE-cellulose, Supredex 200, Mono Q [Fieschi 1998]; recombinant R2F by anion exchange chromatography, gel filtration, and another different step of anion exchange chromatography to homogeneity [Ogata 2009]
Names used in Corynebacterium ammoniagenes: Mn-RNR [Ogata 2009]; R2F [Ogata 2009]; ribonucleotide reductase [Ogata 2009]

Protein in Mycobacterium tuberculosis: strain strain H37Rv, gene Rv3051c [Nurbo 2007]; nrdE (P9WH75), nrdF1 (P9WH73), nrdF2 (P9WH71) (P9WH75: large, catalytic subunit, P9WH73: small, cofactor-housing subunit R2F-1, P9WH71: small, cofactor-housing subunit R2F-2. The active class Ib ribonucleotide reductase can use two different small subunits, R2F-1 and R2F-2, with similar activity) [Hammerstad 2014]
Natural substrates and products in Mycobacterium tuberculosis: CDP + thioredoxin -> 2'-deoxyCDP + thioredoxin disulfide + H2O [Nurbo 2007]
Cofactors in Mycobacterium tuberculosis: thioredoxin [Nurbo 2007]; diferric(III)-tyrosyl radical cofactor (an active diiron-tyrosyl radical cofactor is present in the the R2F-1 small subunit) [Hammerstad 2014]
Metals and ions in Mycobacterium tuberculosis: Mg2+ [Nurbo 2007]; Iron (an active diiron-tyrosyl radical cofactor is present in the the R2F-1 small subunit) [Hammerstad 2014]
Activators (+) in Mycobacterium tuberculosis: ATP [Nurbo 2007]; DTT [Nurbo 2007]
Inhibitors (-) in Mycobacterium tuberculosis: synthesis and evaluation of peptide inhibitors of RNR derived from the C-terminus of the small subunit of Mycobacterium tuberculosis RNR, based on the heptapeptide Ac-Glu-Asp-Asp-Asp-Trp-Asp-Phe-OH with Trp5 and Phe7 being very important for inhibitory potency, overview [Nurbo 2007]
Subunits in Mycobacterium tuberculosis: the active class Ib ribonucleotide reductase can use two different small, cofactor-housing subunits, R2F-1 and R2F-2, with similar activity [Hammerstad 2014]
pH optimum in Mycobacterium tuberculosis: 7.5 (assay at) [Nurbo 2007]
Temperature optimum in Mycobacterium tuberculosis: 37 °C (assay at) [Nurbo 2007]
Cloning in Mycobacterium tuberculosis: gene Rv3051c, expression of the His-tagged enzyme in Escherichia coli strain Bl21(DE3) [Nurbo 2007]; expression in Escherichia coli BL21 (DE3) [Hammerstad 2014]
Purification in Mycobacterium tuberculosis: recombinant His-tagged enzyme from Escherichia coli strain BL21(DE3) by nicke affinity chromatography and gel filtration [Nurbo 2007]
Names used in Mycobacterium tuberculosis: RNR [Nurbo 2007]; class Ib ribonucleotide reductase [Hammerstad 2014]; class Ib RNR [Hammerstad 2014]

Protein in Corynebacterium glutamicum: gene nrdF encoding subunit R2F [Abbouni 2009]
Substrates and products in Corynebacterium glutamicum: CDP as substrate [Abbouni 2009]
Metals and ions in Corynebacterium glutamicum: Fe2+ (the enzyme contains only 0.06 mol iron per mol of R2F subunit) [Abbouni 2009]; Mn2+ (0.8 mol manganese per mol of R2F subunit, oragnized in a coupled binuclear centre with paramagnetic ground state or in a weakly coupled binuclear centre with therminally populated paramagnetic excites state which appears as binuclear Mn2+, overview) [Abbouni 2009]
Activators (+) in Corynebacterium glutamicum: dATP (positive effector) [Abbouni 2009]
Inhibitors (-) in Corynebacterium glutamicum: 4-methoxyphenol [Abbouni 2009]; EDTA [Abbouni 2009]; Hydroxyurea [Abbouni 2009]; the enzyme is inhibited by radical scavengers [Abbouni 2009]
IC50 in Corynebacterium glutamicum: 0.5 mM for 4-methoxyphenol [Abbouni 2009]; 1.7 mM for Hydroxyurea [Abbouni 2009]; 2.4 mM for EDTA [Abbouni 2009]
Specific activity in Corynebacterium glutamicum: 0.53 µmol/min/mg (subunit R2F) [Abbouni 2009]
Subunits in Corynebacterium glutamicum: x * 34000, R2F subunit, DSD-PAGE [Abbouni 2009]; hybrid holoenzyme, consisting of the small manganese-containing R2F subunit and the large catalytic subunit R1E [Abbouni 2009]
Molecular weight in Corynebacterium glutamicum: 34000 Da (x * 34000, R2F subunit, DSD-PAGE) [Abbouni 2009]
Purification in Corynebacterium glutamicum: native R2F subunit by 2',5'-ADP affinity and hydrophobic interaction chromatography, followed by two different steps of gel filtration, an further by anion exchange chromnatography for metallo-cofactor analysis [Abbouni 2009]
Names used in Corynebacterium glutamicum: manganese-ribonucleotide reductase [Abbouni 2009]; Mn-RNR [Abbouni 2009]

Protein in Cricetulus griseus: Chinese hamster overy cells [Hards 1984]
Substrates and products in Cricetulus griseus: ADP + reduced dithiothreitol <=> 2'-dADP + oxidized dithiothreitol + H2O [Hards 1984]; CDP + reduced dithiothreitol <=> 2'-dCDP + oxidized dithiothreitol + H2O [Hards 1984]; ribonucleoside diphosphate + reduced thioredoxin => 2'-deoxyribonucleoside diphosphate + oxidized thioredoxin + H2O [Hards 1984]
Metals and ions in Cricetulus griseus: Mg2+ (stimulates CDP but not ADP reduction) [Hards 1984]
Activators (+) in Cricetulus griseus: ATP (stimulation of CDP reduction) [Hards 1984]; ATP (stimulation of ADP reduction) [Hards 1984]; dCTP (stimulation of CDP and ADP reduction) [Hards 1984]; dGTP (stimulation of CDP reduction) [Hards 1984]; dithiothreitol (required for optimal activity) [Hards 1984]; GTP (stimulation of CDP and ADP reduction) [Hards 1984]
KM in Cricetulus griseus: 0.021 mM for CDP (in the presence of 1.5 mM ATP) [Hards 1984]; 0.033 mM for CDP (in the presence of 3.6 mM dCTP) [Hards 1984]; 0.095 mM for ADP (optimum dGTP concentration) [Hards 1984]; 0.2 mM for ADP (in the presence of 0.2 mM GTP) [Hards 1984]
Source tissue in Cricetulus griseus: CHO cell [Hards 1984]

Protein in Oryza sativa: Os06g0127900 (Q5VRJ6), Os02g0804900 (Q6K848) (Os06g0127900 (Q5VRJ6): small subunit, gene Str1; subsp. japonica, genes virescent3, V3, and stripe1, Str1, encoding the large and small subunits, RNRL1, and RNRS1; Os02g0804900 (Q6K848): large subunit, gene V3; subsp. japonica, genes virescent3, V3, and stripe1, Str1, encoding the large and small subunits, RNRL1, and RNRS1) [Yoo 2009]
Inhibitors (-) in Oryza sativa: Hydroxyurea (wild-type plants exposed to a low concentration of an RNR inhibitor, hydroxyurea, produce chlorotic leaves without growth retardation, reminiscent of v3 and st1 mutants; wild-type plants exposed to a low concentration of an RNR inhibitor, hydroxyurea, produce chlorotic leaves without growth retardation, reminiscent of v3 and st1 mutants) [Yoo 2009]
Function in Oryza sativa: malfunction (wild-type plants exposed to a low concentration of an RNR inhibitor, hydroxyurea, produce chlorotic leaves without growth retardation, reminiscent of v3 and st1 mutants. Upon insufficient activity of RNR, plastid DNA synthesis is preferentially arrested to allow nuclear genome replication in developing leaves, leading to continuous plant growth) [Yoo 2009]; physiological function (RNR regulates the rate of deoxyribonucleotide production for DNA synthesis and repair. Rice virescent3 and stripe1 encoding the large and small subunits of ribonucleotide reductase are required for chloroplast biogenesis during early leaf development) [Yoo 2009]
Localisation in Oryza sativa: chloroplast [Yoo 2009]
Source tissue in Oryza sativa: leaf (RNRL1 and RNRS1 are highly expressed in young leaves) [Yoo 2009]; shoot (RNRL1 and RNRS1 are highly expressed in the shoot base) [Yoo 2009]
Variants in Oryza sativa: construction of transgenic plants using Agrobacterium tumefaciens-mediated transformation. Complementation by gene construct introduction into calli generated from the mature embryos of v3 and st1 mutant kernels, respectively. The stripe1 mutant in Oryza sativa produces chlorotic leaves in a growth stage-dependent manner under field conditions. It is a temperature-conditional mutants that produces bleached leaves at a constant 20°C or 30°C, but almost green leaves under diurnal 30°C/20°C conditions, phenotype, overview. Expression profiles of genes associated with chloroplast development in mutant plants [Yoo 2009]; construction of transgenic plants using Agrobacterium tumefaciens-mediated transformation. Complementation by gene construct introduction into calli generated from the mature embryos of v3 mutant kernels, respectively. The virescent3 mutant in Oryza sativa produces chlorotic leaves in a growth stage-dependent manner under field conditions. It is a temperature-conditional mutant that produces bleached leaves at a constant 20°C or 30°C, but almost green leaves under diurnal 30°C/20°C conditions, phenotype, overview. Expression profiles of genes associated with chloroplast development in mutant plants [Yoo 2009]
Subunits in Oryza sativa: heterodimer (eukaryotic RNRs comprise alpha2beta2 heterodimers, the large and small subunits show strong interaction) [Yoo 2009]
Cloning in Oryza sativa: genes V3 and St1, gene mapping, DNA and amino acid sequence determination and analysis [Yoo 2009]; genes V3 and St1, gene mapping, DNA and amino acid sequence determination and analysis. Complementation of a yeast mutant [Yoo 2009]
Names used in Oryza sativa: ribonucleotide reductase [Yoo 2009]; RNR [Yoo 2009]

Protein in Vaccinia virus: studied in [Slabaugh 1993]
Substrates and products in Vaccinia virus: ribonucleoside diphosphate + reduced thioredoxin => 2'-deoxyribonucleoside diphosphate + oxidized thioredoxin + H2O (dithiothreitol serves as in vitro electron donor, maximal activity with 50-75 mM) [Slabaugh 1993]
Metals and ions in Vaccinia virus: Mg2+ (2fold activation) [Slabaugh 1993]
Activators (+) in Vaccinia virus: adenyl-5'-yl-imidodiphosphate (stimulation at low concentration, inhibition above 0.3 mM) [Slabaugh 1993]; ATP (most effective activator) [Slabaugh 1993]; P1,P4-bis(5'-adenosyl) tetraphosphate (stimulation at low concentrations, inhibition above 0.3 mM) [Slabaugh 1993]
Specific activity in Vaccinia virus: 0.122 µmol/min/mg (recombinant enzyme) [Slabaugh 1993]
pH optimum in Vaccinia virus: 8-8.8 [Slabaugh 1993]
pH range in Vaccinia virus: 6.8-8.8 (60% activity at pH 7.2) [Slabaugh 1993]
Stability in Vaccinia virus: quite susceptible to denaturation [Slabaugh 1993]
Storage in Vaccinia virus: -80°C, several months, no loss of activity [Slabaugh 1993]
Cloning in Vaccinia virus: expression in Escherichia coli [Slabaugh 1993]
Purification in Vaccinia virus: ammonium sulfate, Blue Sepharose, affinity resin [Slabaugh 1993]

Protein in Bacillus cereus: strain ATCC 14579 [Tomter 2008]; BC_1355 (Q81G55) [Lofstad 2016]
Metals and ions in Bacillus cereus: Fe2+ (classIb RNR biferrous site structure, the spectroscopically defined active site contains a 4-coordinate and a 5-coordinate Fe(II), weakly antiferromagnetically coupled via mu-1,3-carboxylate bridges, detailed spectral analysis, overview) [Tomter 2008]
Inhibitors (-) in Bacillus cereus: EDTA [Tomter 2008]; Hydroxyurea [Tomter 2008]
Crystal structure in Bacillus cereus: sitting drop vapor diffusion method [Lofstad 2016]
Cloning in Bacillus cereus: expression of R2F in Escherichia coli strain BL21(DE3) [Tomter 2008]; expression in Escherichia coli [Lofstad 2016]
Purification in Bacillus cereus: recombinant R2F from Escherichia coli strain BL21(DE3) by ammonium sulfate fractionation, anion exchange chromatography, and gel filtration [Tomter 2008]
Names used in Bacillus cereus: class Ib RNR [Tomter 2008]; R2F [Tomter 2008]; class Ib ribonucleotide reductase [Lofstad 2016]; NrdF [Lofstad 2016]

Protein in Arabidopsis thaliana: RNR2B (P0DKH2), RNR2A (P50651), TSO2 (Q9LSD0) (RNR2B (P0DKH2): small subunit B, R2B; var. Columbia, ecotype Columbia-0, three AtRNR2-like catalytic subunit genes AtTSO2, AtRNR2A, and AtRNR2B; RNR2A (P50651): small subunit A, R2A; var. Columbia, ecotype Columbia-0, three AtRNR2-like catalytic subunit genes AtTSO2, AtRNR2A, and AtRNR2B; TSO2 (Q9LSD0): small subunit C, TSO2; var. Columbia, ecotype Columbia-0, three AtRNR2-like catalytic subunit genes AtTSO2, AtRNR2A, and AtRNR2B) [Roa 2009]
Natural substrates and products in Arabidopsis thaliana: RNR is an essential enzyme that provides dNTPs for DNA replication and repair, regulation in response to genotoxic stress, overview [Roa 2009]
Function in Arabidopsis thaliana: physiological function (RNR is an essential enzyme that provides dNTPs for DNA replication and repair, AtRNR2A induction is likely required for the replicative stress checkpoint. Individual RNR2-like catalytic subunit genes participate in unique aspects of the cellular response to DNA damage in Arabidopsis thaliana) [Roa 2009]; physiological function (RNR is an essential enzyme that provides dNTPs for DNA replication and repair, TSO2 and E2Fa are likely required for the DNA damage response. Individual RNR2-like catalytic subunit genes participate in unique aspects of the cellular response to DNA damage in Arabidopsis thaliana) [Roa 2009]; physiological function (RNR is an essential enzyme that provides dNTPs for DNA replication and repair. Individual RNR2-like catalytic subunit genes participate in unique aspects of the cellular response to DNA damage in Arabidopsis thaliana) [Roa 2009]
Variants in Arabidopsis thaliana: atTSO2 transcription is only activated in response to double-strand breaks dependent upon AtE2Fa. ATso2 mutant is hypersensitive to bleomycin, transgenic plant phenotypes, overview [Roa 2009]; early AtRNR2A induction is decreased in an atr mutant, rnr2a mutants are hypersensitive to hydroxyurea, transgenic plant phenotypes, overview [Roa 2009]; morme (AtRNR2B induction is abolished in the rad9-rad17 double mutant, transgenic plant phenotypes, overview) [Roa 2009]
Cloning in Arabidopsis thaliana: expression analysis of AtRNR2-like catalytic subunit gene AtRNR2A, phylogenetic analysis. Transcriptional changes of 17-days-old Arabidopsis plants, enriched in S-phase cells over younger seedlings, in response to the replication-blocking agent hydroxyurea and to the DNA double-strand break inducer bleomycin [Roa 2009]; expression analysis of AtRNR2-like catalytic subunit gene AtRNR2B, phylogenetic analysis. Transcriptional changes of 17-days-old Arabidopsis plants, enriched in S-phase cells over younger seedlings, in response to the replication-blocking agent hydroxyurea and to the DNA double-strand break inducer bleomycin [Roa 2009]; expression analysis of the AtRNR2-like catalytic subunit gene TSO2, phylogenetic analysis. Transcriptional changes of 17-days-old Arabidopsis plants, enriched in S-phase cells over younger seedlings, in response to the replication-blocking agent hydroxyurea and to the DNA double-strand break inducer bleomycin [Roa 2009]
Names used in Arabidopsis thaliana: ribonucleotide reductase [Roa 2009]; RNR2 [Roa 2009]

Protein in Human gammaherpesvirus 8: an oncovirus belonging to the gamma-subfamily of human herpesviruses [Gurmu 2010]
Substrates and products in Human gammaherpesvirus 8: the enzyme catalyzes the reduction of all four ribonucleotides to their corresponding deoxyribonucleotides, the R2 subunit contains a di-iron site, which generates a free radical by the reductive cleavage of molecular oxygen. The free radical is subsequently transferred to the R1 subunit, activating the nucleotide substrate for catalysis [Gurmu 2010]
Metals and ions in Human gammaherpesvirus 8: Glu64 is found in the viral protein in the position that is usually occupied by a metal-coordinating aspartate in other R2s [Gurmu 2010]
Function in Human gammaherpesvirus 8: physiological function (the allosterically regulated enzyme is responsible for the reduction of all four ribonucleotides to their corresponding deoxyribonucleotides, dNTPs, which are the building blocks of DNA. This reaction involves a free radical, the activity of RNR regulates the cellular levels of the dNTP pool, ensuring that precise DNA replication and repair occurs) [Gurmu 2010]
Subunits in Human gammaherpesvirus 8: class I RNRs are composed of a heterotetramer, which is in turn composed of two homodimers of the R1 and R2 subunits. The R1 subunit contains the active site as well as the sites for allosteric regulation [Gurmu 2010]; tetramer (4 * 37 442.98, subunit R2, mass spectrometry, 4 * 31000, recombinant subunit R2, SDS-PAGE) [Gurmu 2010]
Molecular weight in Human gammaherpesvirus 8: 31000 Da (4 * 37 442.98, subunit R2, mass spectrometry, 4 * 31000, recombinant subunit R2, SDS-PAGE) [Gurmu 2010]
Crystal structure in Human gammaherpesvirus 8: small subunit R2 of ribonucleotide reductase, at 4°C and 20°C, 10 mg/ml protein in 20 mM HEPES, pH 7.5, 300 mM NaCl, 10% glycerol, 0.1 mg/ml chymotrypsin, and 0.1 M hexamine cobalt(III) chloride, is mixed with optimized reservoir solution containing 14% w/v PEG 8000, 0.2 M MgCl2,0.1 M Tris-HCl pH 8.2, optimization of the crystallization conditions, X-ray diffraction structure determination and analysis at 2.0 A resolution [Gurmu 2010]
Cloning in Human gammaherpesvirus 8: recombinant overexpression of the ORF60 protein, subunit R2, with an N-terminal extension, MGPHHHHHHLESTSLYKKAGS in Escherichia coli BL21 (DE3) cells. The N-terminal extension encompasses an attB1 site for the gateway recombination event and a His tag to facilitate protein purification [Gurmu 2010]
Purification in Human gammaherpesvirus 8: recombinant His-tagged ORF60 protein, subunit R2, from Escherichia coli BL21 (DE3) by metal affinity chromatography and gel filtration [Gurmu 2010]
Names used in Human gammaherpesvirus 8: class I RNR [Gurmu 2010]; RNR [Gurmu 2010]

Protein in Streptococcus sanguinis: nrdE (A3CLZ6), nrdF (A3CLZ4) (A3CLZ6: subunit alpha (NrdE), A3CLZ4: subunit beta (NrdF)) [Makhlynets 2014]
Substrates and products in Streptococcus sanguinis: CDP + thioredoxin -> 2'-dCDP + thioredoxin disulfide + H2O [Makhlynets 2014]
Cofactors in Streptococcus sanguinis: diferric(III)-tyrosyl radical cofactor (the dimanganese-tyrosyl radical (Mn(III)2-Y(*)) cofactor is 3.5fold more active than the iron form. The flavodoxin NrdI is essential for assembly of the ribonucleotide reductase metallo-cofactor) [Makhlynets 2014]; dimanganese-tyrosyl radical cofactor (the enzyme uses a dimanganese-tyrosyl radical (Mn(III)2-Y(*)) cofactor in vivo. The dimanganese-tyrosyl radical (Mn(III)2-Y(*)) cofactor is 3.5fold more active than the iron form. The flavodoxin NrdI is essential for assembly of the ribonucleotide reductase metallo-cofactor) [Makhlynets 2014]
Metals and ions in Streptococcus sanguinis: Fe3+ (the dimanganese-tyrosyl radical (Mn(III)2-Y(*)) cofactor is 3.5fold more active than the iron form) [Makhlynets 2014]; Mn3+ (the enzyme uses a dimanganese-tyrosyl radical (Mn(III)2-Y(*)) cofactor in vivo) [Makhlynets 2014]
Temperature optimum in Streptococcus sanguinis: 37 °C (assay at) [Makhlynets 2014]
Cloning in Streptococcus sanguinis: expression in Escherichia coli BL21(DE3) cells [Makhlynets 2014]
Application in Streptococcus sanguinis: drug development (class Ib NrdF requires manganese under conditions in which the organism is pathogenic. Considering that streptococci and other pathogens, including enterococci, staphylococci, and Bacillus sp., contain class Ib ribonucleotide reductase as their only aerobic RNR, prevention of dimanganese-tyrosyl radical (Mn(III)2-Y(*)) cofactor formation in the class Ib ribonucleotide reductase may be an attractive target for new antimicrobials) [Makhlynets 2014]
Names used in Streptococcus sanguinis: class Ib ribonucleotide reductase [Makhlynets 2014]; class Ib RNR [Makhlynets 2014]

Protein in Tequintavirus T5: studied in [Lammers 1983]; may use triphosphates as substrates [Holmgren 1981]
Substrates and products in Tequintavirus T5: ribonucleoside diphosphate + reduced thioredoxin => 2'-deoxyribonucleoside diphosphate + oxidized thioredoxin + H2O [Lammers 1983, Holmgren 1981]
Activators (+) in Tequintavirus T5: ATP [Lammers 1983, Holmgren 1981]; dGTP [Lammers 1983, Holmgren 1981]; dTTP [Lammers 1983, Holmgren 1981]
Inhibitors (-) in Tequintavirus T5: Hydroxyurea [Lammers 1983, Holmgren 1981]; dATP (inhibition of ADP reduction) [Holmgren 1981]; dGTP [Holmgren 1981]; dTTP [Holmgren 1981]

Protein in Corynebacterium nephridii: studied in [Ong 1993]
Substrates and products in Corynebacterium nephridii: 2'-methyladenosine 5'-diphosphate + reduced dithiothreitol -> adenine + 2'-deoxy-2'-methyladenosine + H2O (product: 5% reduction to 2'-deoxy-2'-methyladenosine, adenine is the major product besides other unidentified products) [Ong 1993]; 2'-methyluridine 5'-diphosphate + reduced dithiothreitol -> uracil + H2O + ? (product: uracil is the major product, unidentified minor product may be 2'-deoxy-2'-methyluridine) [Ong 1993]; ribonucleoside diphosphate + reduced thioredoxin => 2'-deoxyribonucleoside diphosphate + oxidized thioredoxin + H2O [Ong 1993]
Inhibitors (-) in Corynebacterium nephridii: 2'-methyladenosine 5'-diphosphate (probably mechanism based inhibition, competitive inhibition vs. ADP and GDP) [Ong 1993]; 2'-methyluridine 5'-diphosphate (probably mechanism based inhibition, competitive inhibition vs. UDP and CDP) [Ong 1993]
Ki in Corynebacterium nephridii: 0.0037 mM for 2'-methyladenosine 5'-diphosphate (vs. ADP) [Ong 1993]; 0.0079 mM for 2'-methyladenosine 5'-diphosphate (vs. GDP) [Ong 1993]; 0.084 mM for 2'-methyluridine 5'-diphosphate (vs. UDP) [Ong 1993]; 0.115 mM for 2'-methyluridine 5'-diphosphate (vs. CDP) [Ong 1993]

Protein in Leishmania donovani: studied in [Sen 2008]
Natural substrates and products in Leishmania donovani: CDP + thioredoxin -> 2'-deoxyCDP + thioredoxin disulfide + H2O [Sen 2008]; ribonucleoside diphosphate + thioredoxin -> 2'-deoxyribonucleoside diphosphate + thioredoxin disulfide + H2O (the enzyme catalyses the rate-limiting step of DNA synthesis in the pathogen) [Sen 2008]
Substrates and products in Leishmania donovani: ribonucleoside diphosphate + thioredoxin -> 2'-deoxyribonucleoside diphosphate + thioredoxin disulfide + H2O (classical pathway via tyrosyl radical) [Sen 2008]
Cofactors in Leishmania donovani: thioredoxin [Sen 2008]
Metals and ions in Leishmania donovani: Fe2+ [Sen 2008]
Inhibitors (-) in Leishmania donovani: quercetin (i.e. 3,3',4',5,7-pentahydroxyflavone, isolated from air-dried powdered leaves of Vitex negundo, a lipophilic metal chelator, that interferes with the parasite's iron metabolism inhibiting Fe2+ acquisition from an endogenous source, combination of quercetin with serum albumin increases its bioavailability, the inhibitor causes deprivation of the enzyme of iron which in turn destabilized the critical tyrosyl radical required for its catalysing activity) [Sen 2008]
Source tissue in Leishmania donovani: amastigote [Sen 2008]
Application in Leishmania donovani: the enzyme is a target for drug design against the parasite [Sen 2008]

References:
[Lammers 1983] Lammers, M.; Follmann, H. The ribonucleotide reductases - a unique group of metalloenzymes essential for cell proliferation (1983), Struct. Bonding, 54, 27-91.
[Hards 1984] Hards, R.G.; Wright, J.A. Ribonucleotide reductase activity in intact mammalian cells: stimulation of enzyme activity by MgCl2, dithiothreitol, and several nucleotides (1984), Arch. Biochem. Biophys., 231, 9-16.
[Holmgren 1981] Holmgren, A. Regulation of ribonucleotide reductase (1981), Curr. Top. Cell. Regul., 19, 47-76.
[Ong 1993] Ong, S.P.; McFarlan, S.C.; Hogenkamp, H.P.C. 2'-C-Methyladenosine and 2'-C-methyluridine 5'-diphosphates are mechanism-based inhibitors of ribonucleoside diphosphate reductase from Corynebacterium nephridii (1993), Biochemistry, 32, 11397-11404.
[Slabaugh 1993] Slabaugh, M.B.; Davis, R.E.; Roseman, N.A.; Mathews, C.K. Vaccinia virus ribonucleotide reductase expression and isolation of the recombinant large subunit (1993), J. Biol. Chem., 268, 17803-17810.
[Fieschi 1998] Fieschi, F.; Torrents, E.; Toulokhonova, L.; Jordan, A.; Hellman, U.; Barbe, J.; Gibert, I.; Karlsson, M.; Sjoberg, B.M. The manganese-containing ribonucleotide reductase of Corynebacterium ammoniagenes is a class Ib enzyme (1998), J. Biol. Chem., 273, 4329-4337.
[Sen 2008] Sen, G.; Mukhopadhyay, S.; Ray, M.; Biswas, T. Quercetin interferes with iron metabolism in Leishmania donovani and targets ribonucleotide reductase to exert leishmanicidal activity (2008), J. Antimicrob. Chemother., 61, 1066-1075.
[Nurbo 2007] Nurbo, J.; Roos, A.K.; Muthas, D.; Wahlstroem, E.; Ericsson, D.J.; Lundstedt, T.; Unge, T.; Karlen, A. Design, synthesis and evaluation of peptide inhibitors of Mycobacterium tuberculosis ribonucleotide reductase (2007), J. Pept. Sci., 13, 822-832.
[Ogata 2009] Ogata, H.; Stolle, P.; Stehr, M.; Auling, G.; Lubitz, W. Crystallization and preliminary X-ray analysis of the small subunit (R2F) of native ribonucleotide reductase from Corynebacterium ammoniagenes (2009), Acta Crystallogr. Sect. F, 65, 878-880.
[Tomter 2008] Tomter, A.B.; Bell, C.B.; Rohr, A.K.; Andersson, K.K.; Solomon, E.I. Circular dichroism and magnetic circular dichroism studies of the biferrous site of the class Ib ribonucleotide reductase from Bacillus cereus: comparison to the class Ia enzymes (2008), Biochemistry, 47, 11300-11309.
[Abbouni 2009] Abbouni, B.; Oehlmann, W.; Stolle, P.; Pierik, A.J.; Auling, G. Electron paramagnetic resonance (EPR) spectroscopy of the stable-free radical in the native metallo-cofactor of the manganese-ribonucleotide reductase (Mn-RNR) of Corynebacterium glutamicum (2009), Free Radic. Res., 43, 943-950.
[Yoo 2009] Yoo, S.C.; Cho, S.H.; Sugimoto, H.; Li, J.; Kusumi, K.; Koh, H.J.; Iba, K.; Paek, N.C. Rice virescent3 and stripe1 encoding the large and small subunits of ribonucleotide reductase are required for chloroplast biogenesis during early leaf development (2009), Plant Physiol., 150, 388-401.
[Roa 2009] Roa, H.; Lang, J.; Culligan, K.M.; Keller, M.; Holec, S.; Cognat, V.; Montane, M.H.; Houlne, G.; Chaboute, M.E. Ribonucleotide reductase regulation in response to genotoxic stress in Arabidopsis (2009), Plant Physiol., 151, 461-471.
[Gurmu 2010] Gurmu, D.; Dahlroth, S.L.; Haas, J.; Nordlund, P.; Erlandsen, H. Expression, purification, crystallization and preliminary X-ray analysis of ORF60, the small subunit (R2) of ribonucleotide reductase from Kaposis sarcoma-associated herpesvirus (KSHV) (2010), Acta Crystallogr. Sect. F, 66, 734-737.
[Holmgren 2010] Holmgren, A.; Sengupta, R. The use of thiols by ribonucleotide reductase (2010), Free Radic. Biol. Med., 49, 1617-1628.
[Lofstad 2016] Lofstad, M.; Gudim, I.; Hammerstad, M.; R?hr, A.K.; Hersleth, H.P. Activation of the class Ib ribonucleotide reductase by a flavodoxin reductase in Bacillus cereus (2016), Biochemistry, 55, 4998-5001 .
[Makhlynets 2014] Makhlynets, O.; Boal, A.; Rhodes, D.; Kitten, T.; Rosenzweig, A.; Stubbe, J. Streptococcus sanguinis class Ib ribonucleotide reductase High activity with both iron and manganese cofactors and structural insights (2014), J. Biol. Chem., 289, 6259-6272 .
[Hammerstad 2014] Hammerstad, M.; Rohr, A.K.; Andersen, N.H.; Graeslund, A.; Hoegbom, M.; Andersson, K.K. The class Ib ribonucleotide reductase from Mycobacterium tuberculosis has two active R2F subunits (2014), J. Biol. Inorg. Chem., 19, 893-902 .